One subsystem of iIS312_Trypomastigote, a genome-scale metabolic model of Trypanosoma cruzi Dm28c: 5 reactions and 5 genes.

1. Glutamine-fructose-6-phosphate transaminase, EC 2.6.1.16
   D-Fructose 6-phosphate + L-Glutamine <-> D-Glucosamine 6-phosphate + L-Glutamate  (cytosol)
   Genes: TCDM_01902

2. N acetylglucosamine 6 phosphate synthase, EC 2.3.1.4
   Acetyl-CoA + D-Glucosamine 6-phosphate -> N-Acetyl-D-glucosamine 6-phosphate + CoA + H+  (cytosol)
   Genes: TCDM_14202

3. Phosphoacetylglucosamine mutase, EC 5.4.2.3
   N-Acetyl-D-glucosamine 6-phosphate <-> N-Acetyl-D-glucosamine 1-phosphate  (cytosol)
   Genes: TCDM_01746

4. UDP-N-acetylglucosamine diphosphorylase, EC 2.7.7.23
   N-Acetyl-D-glucosamine 1-phosphate + H+ + UTP <-> Diphosphate + UDP-N-acetyl-D-glucosamine  (cytosol)
   Genes: TCDM_01555

5. Glucosamine-6-phosphate deaminase; glycosomal
   D-Glucosamine 6-phosphate + H2O -> D-Fructose 6-phosphate + Ammonium  (peroxisome/glyoxysome)
   Genes: TCDM_02681 Closed in the default model.

Genes: TCDM_01555, TCDM_01746, TCDM_01902, TCDM_02681, TCDM_14202

Subsystem: *Aminosugars metabolism